Curated chemical-gene interactions, Comparative Toxicogenomics Database
Organism: Homo sapiens

The compound results in decreased activity of protein:
- ACE2 (PMID 26851370)

Compound: DX600 peptide (MeSH C556151)
